Comprehensive Analysis and Anti-Cancer Activities of Quercetin in ROS-Mediated Cancer and Cancer Stem Cells
A Comprehensive Analysis and Anti-Cancer Activities of Quercetin in ROS-Mediated Cancer and Cancer Stem Cells. Partha Biswas, et al. Int J Mol Sci. 2022 Oct;23(19):11746. PMC9569933, F6

Diagrammatic pathway related to the effects of QC as both antioxidant, and pro-antioxidant in the presence of low and high levels of reduced GSH, both effects are strongly dependent upon the reduced GSH enzyme. During oxidative stress, in the presence of peroxidase, QC reacts with H2O2 to form a semiquinone radical that is rapidly oxidized to QQ, has a pro-oxidant effect, high reactivity towards protein thiols, and DNA leads to cell damage, and cytotoxicity. QQ preferentially reacts with GSH to stable protein oxidized QC adducts namely 6-GSQ, and 8-GSQ. In the presence of high GSH concentration, QQ reacts with GSH to form GSQ, and QQ cannot exert its cytotoxic effects, by contrast QQ reacts with protein thiols, and leading to cellular damage in the depletion of the GSH enzyme level.

Automatic matches of the figure's words to Mus musculus gene names (unchecked): Lpo, gs, Gs
